One subsystem of OptFlux repository model iCyp752, a genome-scale metabolic model of an organism that the file does not name: 4 reactions and 2 genes.
The model file names no subsystems; reactions are grouped by the subsystem or pathway that their identifiers have in BiGG, VMH, KEGG or MetaCyc, so a group may be only a fragment of its pathway.

- H+ + L-Dopa -> CO2 + Dopamine in the cytosol. 3-Hydroxy-L-tyrosine carboxy-lyase (EC 4.1.1.28), encoded by PCC8801_0883.
- H+ + L-Tyrosine -> CO2 + Tyramine in the cytosol. L-Tyrosine carboxy-lyase (EC 4.1.1.28), encoded by PCC8801_0883.
- Maleylpyruvate <-> 3-Fumarylpyruvate in the cytosol. 3-Maleylpyruvate cis-trans-isomerase (EC 5.2.1.2), encoded by PCC8801_2474.
- 4-Maleylacetoacetate <-> Fumarylacetoacetate in the cytosol. 4-Maleylacetoacetate cis-trans-isomerase (EC 5.2.1.2), encoded by PCC8801_2474.

Subsystem: Tyrosine metabolism